One subsystem of iECS88_1305, a genome-scale metabolic model of Escherichia coli S88: 1 reaction and 1 gene.

1. Deoxyadenylate kinase, EC 2.7.4.11, 2.7.4.13, 2.7.4.3
   ATP + DAMP ⇌ ADP + DADP  (cytosol)
   Genes: adk [ECS88_0471]

Subsystem: purine metabolism